# nitroethane:oxygen oxidoreductase
KEGG reaction R00799

## Equation
Nitrite + Acetaldehyde + Hydrogen peroxide <=> Nitroethane + Oxygen + H2O

## Compounds
* H2O (C00001, H2O)
* Oxygen (C00007, O2)
* Hydrogen peroxide (C00027, H2O2)
* Acetaldehyde (C00084, C2H4O)
* Nitrite (C00088, HNO2)
* Nitroethane (C01837, C2H5NO2)

## Substrate-product pairs
* Acetaldehyde / Nitroethane (RC00384)
* Oxygen / Hydrogen peroxide (RC02755)
* Nitrite / Nitroethane (RC02822)

## Enzymes
* nitroalkane oxidase (EC 1.7.3.1)

## Cross-references
* RHEA: 50775
